# GPR17
Organism: Homo sapiens
Identifier: Q13304
Protein name: Uracil nucleotide/cysteinyl leukotriene receptor

Regulation collected from pathway and interaction resources:
- Signalling regulators without a cited paper, each acts on GPR17: GGT1+GGT5, LTA4H [CellPhoneDB]
- E2F4 (Transcription factor E2F4) regulates transcription of GPR17 [HTRIdb; PMID 17531812]
- 18068 acts on GPR17 [Guide2Pharma; PMID 16990797, 20148890]
- 6031 acts on GPR17 [Guide2Pharma; PMID 16990797, 20148890]
- 8629 acts on GPR17 [Guide2Pharma; PMID 16990797, 20148890]
- 446916 activates GPR17 [SIGNOR; PMID 31160049]
- 5280493 acts on GPR17 [Guide2Pharma; PMID 16990797]
- 5957 acts on GPR17 [Guide2Pharma; PMID 21773766]
- 6435286 acts on GPR17 [Guide2Pharma; PMID 16990797]
- Binding partners, no direction known: GNA13 [HPRD, SPIKE; PMID 9092554, 16189514]

Intercellular roles and location: cell surface, intracellular, plasma membrane, receptor, transmembrane